model_operon (GINsim logical model, repository Tic-Tac-Toc/BooleanModel_LactoseOperon)


Species
- Glucose extérieur: symbol Ge; levels 0-1; fixed
- Lactose extérieur: symbol Le; levels 0-1; fixed
- Transcription active: symbol mRNA; levels 0-1
- Lac gen products: symbol LacGen; levels 0-1. Symbolise la présence de LacY et LacZ. S'active lorsque la transcription de l'ARN est active.
- Lactose dans la cellule: symbol L; levels 0-1

Logical rules
- Transcription active: level 1 if not Ge and (L or Le); otherwise 0
   inputs: Glucose extérieur (inhibits), Lactose extérieur (activates), Lactose dans la cellule (activates)
- Lac gen products: level 1 if mRNA; otherwise 0
   inputs: Transcription active (activates)
- Lactose dans la cellule: level 1 if not Ge and ((L and not LacGen) or (Le and LacGen)); otherwise 0
   inputs: Glucose extérieur (inhibits), Lactose extérieur (activates), Lac gen products (activates), Lactose dans la cellule (activates)